Anaphylatoxins initiate inflammatory responses

Organism: Gallus gallus
Source: Reactome R-GGA-2173345

Anaphylatoxic peptides C3a and C5a function as mediators of host inflammatory response in mammals. These molecules are generated during complement activation and bind to their specific G protein coupled receptors (GPCR), which are expressed on granulocytes, monocytes, mast cells and activated lymphocytes (Peng Q et al. 2009; Haas PJ and van Strijp J 2007).
Expression of both C3 and C5 as well as C3aR and C5aR was detected in chicken liver and eye tissues (Haynes T et al. 2013). Moreover, chicken C3a was shown to stimulate chick retina regeneration through MAPK-STAT3 activation in a C3aR-dependent manner (Haynes T et al. 2013). In addition, functionally active anaphylatoxins and their receptors were found in teleost fish and Xenopus (Rottland J et al. 2004; Boshra H et al. 2004; Holland MC and Lambris JD 2004; Boshra H et al. 2005; Carmona-Fontaine C et al. 2011). The studies in those species suggested that the basic structure and function of anaphylatoxins and their receptors have been conserved for more than 300 million years (Sunyer JO et al. 2005). Taken together, the observations above suggest that the chicken complement signaling may release active fragments C3a and C5a, which associate with C3a and C5a receptors respectively.
PMID: 23942241, 22118769, 17873401, 14688343, 15034053, 16112742, 19601884, 16081814, 15043949

Parent pathway: Complement Cascade

Steps (the source gives no order):

Step 1: C3a anaphylatoxin binds C3a receptor
C3AR1 (RCJMB04_24k17) [plasma membrane] + C3a(644-740) [extracellular region] → C3a:C3AR1 [plasma membrane]
In mammals, complement C3a receptor (C3aR) is a member of the G protein-coupled receptor family (GPCRs) (Crass T et al. 1996). C3aR is activated upon binding of complement fragments C3a. C3aR transduces signals through multiple pathways, leading to the inhibition of adenylyl cyclase, activation of MAP kinase, phosphoinositol accumulation and calcium mobilization (Sayah S et al. 2003; Ricklin D et al. 2010).
Upon complement activation chicken C3 is cleaved into fragments that resemble mammalian C3a and C3b (Laursen I and Koch C 1989). Chicken C3 and its cleavage products were detected in liver, plasma and different eye tissues (Haynes T et al. 2013). In addition to C3 activation fragments, chicken C3aR mRNA and protein were found in eye tissues at E4 (embryo's stage at which retinectomies are performed). Histological analysis in combination with immuno-histochemical and western blotting procedures using post-retinectomy samples revealed that the treatment with chicken C3a induced chick retina regeneration via MAPK-STAT3 signaling in a C3aR-dependent manner (Haynes T et al. 2013).
Where:
  C3a:C3AR1 = complex of C3AR1 (RCJMB04_24k17), C3a(644-740)
PMID: 23942241, 12670702, 20720586, 2587932, 8765043
Follows, from another pathway: Cleavage of C3 by surface-bound C3 convertases (in Complement Cascade); Cleavage of C3 by fluid-phase C3i:factor B (in Complement Cascade)

Step 2: C5a anaphylatoxin binds C5a receptor
C5AR (Unknown) [plasma membrane] + C5a [extracellular region] → C5a:C5AR1 [plasma membrane]
In mammals, complement C5a receptor (C5aR) is a member of the G protein-coupled receptor family (GPCRs) (Boulay et al. 1991; Gerard NP and Gerard C 1991). C5aR is activated upon binding of complement fragment C5a. C5aR transduces signals through multiple pathways, leading to the inhibition of adenylyl cyclase, activation of MAP kinase, phosphoinositol accumulation and calcium mobilization [Sayah S et al 2003; Ricklin D et al 2010; Wrann CD et al 2007].
Chicken C5aR mRNA was detected in liver and in various eye tissues (Haynes T et al. 2013). The binding of chicken C5a to C5aR has not been verified experimentally but is inferred from properties of the orthologous human proteins.
Where:
  C5a:C5AR1 = complex of C5AR (Unknown), C5a
PMID: 23942241, 2007135, 12670702, 20720586, 17507002, 1847994
Follows, from another pathway: Cleavage of C5 by C5 convertases (in Complement Cascade)

Participating genes (4): C3, C5, RCJMB04_24k17, Unknown